Organism: Homo sapiens
Source: HGNC, mainclass

Members (76):
- BDH1, BDH2, BLVRB, CBR1, CBR3, CBR4, DCXR, DECR1, DECR2, DHRS1, DHRS11, DHRS12, DHRS13, DHRS2, DHRS3, DHRS4, DHRS4L1, DHRS4L2, DHRS7, DHRS7B, DHRS7C, DHRS9, DHRSX, FAR1, FAR2, FASN, GALE, GFUS, GMDS, HPGD, HSD11B1, HSD11B1L, HSD11B2, HSD17B1, HSD17B10, HSD17B11, HSD17B12, HSD17B13, HSD17B14, HSD17B2, HSD17B3, HSD17B4, HSD17B6, HSD17B7, HSD17B8, HSD3B1, HSD3B2, HSD3B7, HSDL1, HSDL2
- HTATIP2, KDSR, MAT2B, NDUFA9, NMRAL1, NSDHL, PECR, QDPR, RDH10, RDH11, RDH12, RDH13, RDH14, RDH16, RDH5, RDH8, SDR16C5, SDR39U1, SDR42E1, SDR42E2, SDR9C7, SPR, TDH, TGDS, UXS1, WWOX

Category: Short chain dehydrogenase/reductase superfamily